Reaction: octanoyl-[acyl-carrier protein]:malonyl-[acyl-carrier-protein] C-acyltransferase (decarboxylating)
KEGG reaction R04960

Equation
Octanoyl-[acp] + Malonyl-[acyl-carrier protein] <=> 3-Oxodecanoyl-[acp] + CO2 + Acyl-carrier protein

Compounds
CO2 (C00011, CO2)
Acyl-carrier protein (C00229, HSR)
Malonyl-[acyl-carrier protein] (C01209, C3H3O3SR)
Octanoyl-[acp] (C05752, C8H15OSR)
3-Oxodecanoyl-[acp] (C05753, C10H17O2SR)

Substrate-product pairs
Acyl-carrier protein / Octanoyl-[acp] (RC00039)
Octanoyl-[acp] / 3-Oxodecanoyl-[acp] (RC02728)
Malonyl-[acyl-carrier protein] / 3-Oxodecanoyl-[acp] (RC02888)

Pathways
Fatty acid biosynthesis (map00061)
Metabolic pathways (map01100)
Fatty acid metabolism (map01212)

Modules
Fatty acid biosynthesis, elongation (M00083)

Enzymes
beta-ketoacyl-[acyl-carrier-protein] synthase II (EC 2.3.1.179)
beta-ketoacyl-[acyl-carrier-protein] synthase I (EC 2.3.1.41)
fatty-acid synthase system (EC 2.3.1.85)
fatty-acyl-CoA synthase system (EC 2.3.1.86)
(EC 2.3.1.-)

Orthologs
3-oxoacyl-[acyl-carrier-protein] synthase I (fabB, K00647): E. coli fabB
fatty acid synthase, animal type (FASN, K00665): human FASN
fatty acid synthase subunit alpha, fungi type (FAS2, K00667): budding yeast FAS2
3-oxoacyl-[acyl-carrier-protein] synthase II (fabF, OXSM, K09458): human OXSM; budding yeast CEM1; Arabidopsis FAB1, AT2G04540, KASI; E. coli fabF
fatty acid synthase, bacteria type (fas, K11533)

Cross-references
RHEA: 41855
